TM4SF4: innate immunity interactions
Curated in InnateDB. Organism: Homo sapiens.

TM4SF4 interacts with HNF1A (physical association; TM4SF4 dna). chromatin immunoprecipitation assays, hepatocyte, liver, PMID 14988562